bmper (ZFIN:ZDB-GENE-030219-146)
GO-CAM causal activity model. Organism: Danio rerio.

Annotated activities:
- bmper has extracellular matrix binding [PMID 16439480]
- bmper acts causally upstream of or within dorsal/ventral pattern formation [PMID 20886103]
- bmper acts causally upstream of or within otic placode formation [PMID 19418450]
- bmper acts causally upstream of or within regulation of angiogenesis [PMID 23641068]
- bmper acts causally upstream of or within blood vessel development [PMID 17618647]
- bmper acts causally upstream of or within hemopoiesis [PMID 17618647]
- bmper acts causally upstream of or within neural crest formation [PMID 24089471]
- bmper acts causally upstream of or within regulation of BMP signaling pathway [PMID 16439480]
- bmper has protein binding; input chrd [PMID 20886103]
- bmper has protein binding [PMID 16439480]
Other statements:
- bmper (located in extracellular matrix) [PMID 16439480]
- bmper (located in extracellular region) [PMID 16439480]